Neurogenesis
Type: phenotype
Organism: Homo sapiens
Identifier: SIGNOR-PH168

Curated causal relations that act on it:
- ADNP (Activity-dependent neuroprotector homeobox protein) up-regulates Neurogenesis (phenotype) (indirect).
  Evidence (PMID 12888219; Mus musculus): Mouse ADNP was shown to be expressed at the time of neural tube closure, detected at E7.5 and increased on E9.5. Expression was augmented in the brain (E12.5), sustained throughout embryogenesis and regulated by VIP. In conclusion, ADNP is identified here as a new key gene essential for organogenesis in the developing embryo and may be implicated as a clinical target associated with proper neurodevelopment.
- ASCL1 (Achaete-scute homolog 1) up-regulates Neurogenesis (phenotype) (indirect).
  Evidence (PMID 24243019; Mus musculus, neuron, brain): Here we reveal a hierarchical mechanism in the direct conversion of fibroblasts into induced neuronal (iN) cells mediated by the transcription factors Ascl1 Accordingly, Ascl1-mutant mice show severe defects in neurogenesis
- DLX5 (Homeobox protein DLX-5) up-regulates Neurogenesis (phenotype) (indirect).
  Evidence (PMID 19195802; in vitro): DLX5 and adjacent DLX6 are homeobox genes working in neurogenesis.
- EGFL7 (Epidermal growth factor-like protein 7) up-regulates Neurogenesis (phenotype) (indirect).
  Evidence (PMID 20372059; Homo sapiens): EGFL7 drives the formation of neurons from neural stem cells. In the embryonic and adult brain this process is essential for neurogenesis and homeostasis of the nervous system. In this review, we discuss the implications of our findings for adult neurogenesis and illustrate the potential of EGFL7 to serve as an agent to increase neurogenesis and the self-renewal potential of the brain
- ERK1/2 (protein family: MAPK3, MAPK1) up-regulates Neurogenesis (phenotype) (indirect).
  Evidence (PMID 12676795; Mus musculus, neuron): Activation of the Ras-MAPK/Erk signaling cascade is essential for neurotrophin-promoted differentiation of neurons and PC12 cells.
- GAP43 (Neuromodulin) up-regulates Neurogenesis (phenotype) (indirect).
  Evidence (PMID 26865625; Rattus norvegicus): Growth-associated protein 43 (GAP43), a protein kinase C (PKC)-activated phosphoprotein, is often implicated in axonal plasticity and regeneration.
- MECP2 (Methyl-CpG-binding protein 2) up-regulates Neurogenesis (phenotype) (indirect).
  Evidence (PMID 19427855; Mus musculus, neural stem cell): Neuronal differentiation of neural precursor cells is promoted by the methyl-CpG-binding protein MeCP2
  Evidence (PMID 25420914; Mus musculus, hippocampus): Our current study highlights the phosphorylation, but not the overall expression level, of MeCP2 as a significant regulatory mechanism in regulating adult neurogenesis in the hippocampus.
- MEF2C (Myocyte-specific enhancer factor 2C) up-regulates Neurogenesis (phenotype) (indirect).
  Evidence (PMID 23001426; in vitro): In brain, MEF2C is essential for early neurogenesis, neuronal migration, and differentiation.
- MTOR (Serine/threonine-protein kinase mTOR) up-regulates Neurogenesis (phenotype) (indirect).
  Evidence (PMID 29789464): The mTOR complexes are essential to neurogenesis and the establishment of neural circuits.   Activation of mTOR complexes exerts profound effects on all the processes of neurogenesis, including dendrite formation.
- NEUROG1 (Neurogenin-1) up-regulates Neurogenesis (phenotype) (indirect).
  Evidence (PMID 18400164; Mus musculus, neuron, brain): While the mechanisms by which Ngn2 promotes neurogenesis have been characterized, little is known about how Ngn2 confers neuronal cell-type identity during spinal cord development. Ngn1 and Ngn2, two mammalian orthologs of the Drosophila proneural bHLH gene atonal, are expressed in overlapping patterns throughout the developing nervous system and act as important regulators of developmental neurogenesis
- NEUROG2 (Neurogenin-2) up-regulates Neurogenesis (phenotype) (indirect).
  Evidence (PMID 18400164; Mus musculus, neuron, brain): While the mechanisms by which Ngn2 promotes neurogenesis have been characterized, little is known about how Ngn2 confers neuronal cell-type identity during spinal cord development. Ngn1 and Ngn2, two mammalian orthologs of the Drosophila proneural bHLH gene atonal, are expressed in overlapping patterns throughout the developing nervous system and act as important regulators of developmental neurogenesis
- ZBTB20 (Zinc finger and BTB domain-containing protein 20) up-regulates Neurogenesis (phenotype) (indirect).
  Evidence (PMID 29748916; Mus musculus): The transcription factor (TF) Zbtb20 is important for the hippocampal specification and the regulation of neurogenesis of neocortical projection neurons. Herein, we show a critical involvement of the TF Zbtb20 in the neurogenesis of both projection neurons and interneurons of the olfactory bulb during embryonic stages
- NOTCH1 (Neurogenic locus notch homolog protein 1) down-regulates Neurogenesis (phenotype) (indirect).
  Evidence (PMID 9601631; Mus musculus): Signalling through activated Notch is known both to control multiple cell fate determinations (in both invertebrates and vertebrates) and to inhibit developmental processes, such as neurogenesis
- TERF2 (Telomeric repeat-binding factor 2) down-regulates Neurogenesis (phenotype) (indirect).
  Evidence (PMID 27117401; Rattus norvegicus): During neuronal differentiation, use of an alternative splice site on the rat telomere repeat-binding factor 2 (TRF2) mRNA generates a short TRF2 protein isoform (TRF2-S) capable of derepressing neuronal genes.